Data on one enzyme class from the literature (BRENDA) (part 10 of 16)
Reaction: myo-inositol hexakisphosphate + H2O = 1D-myo-inositol 1,2,4,5,6-pentakisphosphate + phosphate

Tran, T.; Mamo, G.; Búxo, L.; Le, N.; Gaber, Y.; Mattiasson, B.; Hatti-Kaul, R. Site-directed mutagenesis of an alkaline phytase: influencing specificity, activity and stability in acidic milieu (2011), Enzyme Microb. Technol., 49, 177-182.
Organisms: Bacillus sp. (in: Bacteria), Bacillus sp. (in: Bacteria) MD2
Natural substrates and products: phytate + H2O -> ? [Bacillus sp. (in: Bacteria), Bacillus sp. (in: Bacteria) MD2]
Substrates and products: 4-nitrophenyl phosphate + H2O -> 4-nitrophenol + phosphate [Bacillus sp. (in: Bacteria), Bacillus sp. (in: Bacteria) MD2]; diphosphate + H2O -> 2 phosphate (Na-diphosphate) [Bacillus sp. (in: Bacteria), Bacillus sp. (in: Bacteria) MD2]; substrate specificities of wild-type and mutant enzymes, overview [Bacillus sp. (in: Bacteria), Bacillus sp. (in: Bacteria) MD2]; phytate + H2O -> ? (Na- and Ca-phytate, the first results in higher activity, substrate binding analysis by molecular modelling of phytate inside the active site, residue K77 is able to form two hydrogen bonds with the two phosphate groups on the phytate, whereas in case of K77R, the guanidinium group of arginine is able to form up to 4 H-bonds with the two phosphate groups) [Bacillus sp. (in: Bacteria), Bacillus sp. (in: Bacteria) MD2]
Metals and ions: Ca2+ (activates) [Bacillus sp. (in: Bacteria)]
Specific activity: 1.3 µmol/min/mg (recombinant mutant E227S, pH 7.0, 70°C) [Bacillus sp. (in: Bacteria)]; 5.7 µmol/min/mg (recombinant mutant K179R, pH 7.0, 70°C) [Bacillus sp. (in: Bacteria)]; 7.3 µmol/min/mg (recombinant mutant K77R, pH 7.0, 70°C) [Bacillus sp. (in: Bacteria)]; 7.5 µmol/min/mg (recombinant mutant K177R/K179R, pH 7.0, 70°C) [Bacillus sp. (in: Bacteria)]; 18.5 µmol/min/mg (recombinant mutant P257R, pH 7.0, 70°C) [Bacillus sp. (in: Bacteria)]; 31.2 µmol/min/mg (recombinant mutant E180N, pH 7.0, 70°C) [Bacillus sp. (in: Bacteria)]; 32.2 µmol/min/mg (recombinant wild-type enzyme, pH 7.0, 70°C) [Bacillus sp. (in: Bacteria)]; 35.7 µmol/min/mg (recombinant mutant S283R, pH 7.0, 70°C) [Bacillus sp. (in: Bacteria)]; 37.8 µmol/min/mg (recombinant mutant E229V, pH 7.0, 70°C) [Bacillus sp. (in: Bacteria)]
Variants: E180N (site-directed mutagenesis, cell surface residue, the mutant shows activity similar to the wild-type enzyme) [Bacillus sp. (in: Bacteria)]; E227S (site-directed mutagenesis, active site residue, the mutant shows highly reduced activity compared to the wild-type enzyme) [Bacillus sp. (in: Bacteria)]; E229V (site-directed mutagenesis, cell surface residue, the mutant shows 19% increased activity compared to the wild-type enzyme) [Bacillus sp. (in: Bacteria)]; K179R (site-directed mutagenesis, active site residue, the mutant shows highly reduced activity compared to the wild-type enzyme) [Bacillus sp. (in: Bacteria)]; K77R (site-directed mutagenesis, active site residue, the mutant shows highly reduced activity compared to the wild-type enzyme) [Bacillus sp. (in: Bacteria)]; K77R/K179R (site-directed mutagenesis, mutation of residues not directly involved in the catalysis but involved in substrate binding, the double mutant phytase shows higher stability at pH 2.6-3.0 compared to the wild-type enzyme. The mutant retains over 80% of its initial activity after 3 h incubation at pH 2.6 while the wild-type phytase retains only about 40% of its original activity. The mutant shows highly reduced activity compared to the wild-type enzyme) [Bacillus sp. (in: Bacteria)]; P257R (site-directed mutagenesis, cell surface residue, the mutant shows reduced activity compared to the wild-type enzyme) [Bacillus sp. (in: Bacteria)]; S283R (site-directed mutagenesis, cell surface residue, the mutant shows 13% increased activity compared to the wild-type enzyme) [Bacillus sp. (in: Bacteria)]
pH optimum: 5.5 (enzyme mutant E227S) [Bacillus sp. (in: Bacteria)]; 6 (wild-type enzyme) [Bacillus sp. (in: Bacteria)]
Temperature optimum: 70 °C (assay at) [Bacillus sp. (in: Bacteria)]
Cloning: expression of wild-type and mutant enzymes in Escherichia coli strain BL21(DE3) [Bacillus sp. (in: Bacteria)]

Boehm, K.; Herter, T.; Mueller, J.J.; Borriss, R.; Heinemann, U. Crystal structure of Klebsiella sp. ASR1 phytase suggests substrate binding to a preformed active site that meets the requirements of a plant rhizosphere enzyme (2010), FEBS J., 277, 1284-1296.
Organisms: Klebsiella sp.
Natural substrates and products: phytase ASr1 acts primarily as a scavenger of phosphate groups locked in the phytic acid molecule; myo-inositol-1,2,3,4,5,6-hexakisphosphate + H2O -> myo-inositol-1,2,4,5,6-pentakisphosphate + phosphate (although the PhyK homolog AppA is biochemically characterized as a 6-phytase, a co-crystal structure shows the phytate 3-phosphate as scissile group in a similar position to in the active site of PhyK)
Substrates and products: substrate binding structure modelling, all six phosphate groups of phytate are involved in a hydrogen bond network connecting the substrate with PhyK, induced conformational changes upon substrate binding, overview; myo-inositol-1,2,3,4,5,6-hexakisphosphate + H2O -> 1D-myo-inositol-1,2,4,5,6-pentakisphosphate + phosphate (although the PhyK homolog AppA is biochemically characterized as a 6-phytase, a co-crystal structure shows the phytate 3-phosphate as scissile group in a similar position to in the active site of PhyK)
kcat: 370 s-1 for myo-inositol-1,2,3,4,5,6-hexakisphosphate (pH not specified in the publication, temperature not specified in the publication)
kcat/KM: 7900 mM-1 s-1 for myo-inositol-1,2,3,4,5,6-hexakisphosphate (pH not specified in the publication, temperature not specified in the publication)
Function: phytase ASR1 is a member of the histidine-acid-phosphatase family, that shares two conserved active-site motifs, RHGXRXP and HD, and hydrolyzes metal-free phytate with pH optima in the acidic range. Histidine-acid-phosphatases share a common two-step mechanism for catalysis. The reaction starts with a nucleophilic attack on the phosphoester bond by a conserved histidine in the long active-site motif. The histidine side chain from the conserved HD motif protonates the leaving group. The second step comprises hydrolysis of the resulting covalent phospho-histidine intermediate. Comparison of substrate binding of Klebsiella sp. ASR1 PhyK with Escherichia coli AppA phytase
Variants: H25A (inactive mutant)
Subunits: the ASR1 phytase polypeptide chain is organized into an alpha and an alpha,beta domain, and the active site is located in a positively charged cleft between the domains
Crystal structure: native PhyK and inactive mutant H25A phytase PhyK, the latter with bound sulfate ions, hanging-drop vapor diffusion at 18°C, 5-6 weeks, for the wild-type enzyme: mixing of 6 mg/ml protein in 20 mM sodium acetate (pH 5.0), 50 mm NaCl with an equal volume of 4.0 M sodium formate, for mutant H25A: mixing of 0.0015 ml of protein in 25 mM sodium acetate pH 5.0, 60 mM NaCl and 1 mM tris-(2-carboxyethyl)phosphine with 0.0015 ml of 12% PEG 8000, 0.08 M (NH4)2SO4, 0.1 M sodium acetate and 1.5 mM phytate, 1 week, 22°C, X-ray diffraction structure determination and analysis at 1.7 A resolution, single-wavelength anomalous-diffraction phasing
Cloning: expression of His-tagged wild-type PhyK and of mutant H25A PhyK in Escherichia coli strain C41 (DE3)
Purification: recombinant His-tagged wild-type PhyK and of mutant H25A PhyK from Escherichia coli strain C41 (DE3) by nickel affinity chromatography

Li, Z.; Huang, H.; Yang, P.; Yuan, T.; Shi, P.; Zhao, J.; Meng, K.; Yao, B. The tandemly repeated domains of a beta-propeller phytase act synergistically to increase catalytic efficiency (2011), FEBS J., 278, 3032-3040.
Organisms: Bacillus sp. (in: Bacteria), Bacillus sp. (in: Bacteria) HJB17
Natural substrates and products: myo-inositol-1,2,3,4,5,6-hexakisphosphate + H2O -> ? + phosphate [Bacillus sp. (in: Bacteria), Bacillus sp. (in: Bacteria) HJB17]
Substrates and products: substrate specificity of the incomplete domain and the functional relationship of tandemly repeated domains in beta-propeller phytases. The incomplete domain Phy-DI is not functional with myo-inositol-1,2,3,4,5,6-hexakisphosphate at 35°C and pH 7.0 [Bacillus sp. (in: Bacteria), Bacillus sp. (in: Bacteria) HJB17]
Metals and ions: Ca2+ (the purified recombinant enzyme domains PhyH and PhyH-DII require Ca2+ for phytase activity, optimal at 1 mM) [Bacillus sp. (in: Bacteria)]
KM: 0.191 mM for myo-inositol-1,2,3,4,5,6-hexakisphosphate (phytase domain Phy-DI fused to beta-propeller phytase 168PhyA, pH 7.0, 55°C) [Bacillus sp. (in: Bacteria)]; 0.24 mM for myo-inositol-1,2,3,4,5,6-hexakisphosphate (beta-propeller phytase 168PhyA, pH 7.0, 55°C) [Bacillus sp. (in: Bacteria)]; 0.5 mM for myo-inositol-1,2,3,4,5,6-hexakisphosphate (dual domain phytase PhyH, pH 7.0, 35°C) [Bacillus sp. (in: Bacteria)]; 1.086 mM for myo-inositol-1,2,3,4,5,6-hexakisphosphate (phytase domain Phy-DI fused to beta-propeller phytase PhyP, pH 7.0, 37°C) [Bacillus sp. (in: Bacteria)]; 1.28 mM for myo-inositol-1,2,3,4,5,6-hexakisphosphate (beta-propeller phytase PhyP, pH 7.0, 37°C) [Bacillus sp. (in: Bacteria)]; 1.432 mM for myo-inositol-1,2,3,4,5,6-hexakisphosphate (phytase domain Phy-DII, pH 7.0, 35°C) [Bacillus sp. (in: Bacteria)]
kcat: 4.17 s-1 for myo-inositol-1,2,3,4,5,6-hexakisphosphate (phytase domain Phy-DII, pH 7.0, 35°C) [Bacillus sp. (in: Bacteria)]; 5.92 s-1 for myo-inositol-1,2,3,4,5,6-hexakisphosphate (beta-propeller phytase 168PhyA, pH 7.0, 55°C) [Bacillus sp. (in: Bacteria)]; 12.28 s-1 for myo-inositol-1,2,3,4,5,6-hexakisphosphate (phytase domain Phy-DI fused to beta-propeller phytase 168PhyA, pH 7.0, 55°C) [Bacillus sp. (in: Bacteria)]; 27.72 s-1 for myo-inositol-1,2,3,4,5,6-hexakisphosphate (dual domain phytase PhyH, pH 7.0, 35°C) [Bacillus sp. (in: Bacteria)]; 44.94 s-1 for myo-inositol-1,2,3,4,5,6-hexakisphosphate (beta-propeller phytase PhyP, pH 7.0, 37°C) [Bacillus sp. (in: Bacteria)]; 94.4 s-1 for myo-inositol-1,2,3,4,5,6-hexakisphosphate (phytase domain Phy-DI fused to beta-propeller phytase PhyP, pH 7.0, 37°C) [Bacillus sp. (in: Bacteria)]
kcat/KM: the tandemly repeated domains of a beta-propeller phytase act synergistically to increase catalytic efficiency, fusion of domain PhyH-DI with PhyP or 168PhyA significantly enhanced their catalytic efficiencies [Bacillus sp. (in: Bacteria)]; 2.9 mM-1 s-1 for myo-inositol-1,2,3,4,5,6-hexakisphosphate (phytase domain Phy-DII, pH 7.0, 35°C) [Bacillus sp. (in: Bacteria)]; 35 mM-1 s-1 for myo-inositol-1,2,3,4,5,6-hexakisphosphate (beta-propeller phytase PhyP, pH 7.0, 37°C) [Bacillus sp. (in: Bacteria)]; 54 mM-1 s-1 for myo-inositol-1,2,3,4,5,6-hexakisphosphate (dual domain phytase PhyH, pH 7.0, 35°C) [Bacillus sp. (in: Bacteria)]; 87 mM-1 s-1 for myo-inositol-1,2,3,4,5,6-hexakisphosphate (phytase domain Phy-DI fused to beta-propeller phytase PhyP, pH 7.0, 37°C) [Bacillus sp. (in: Bacteria)]; 250 mM-1 s-1 for myo-inositol-1,2,3,4,5,6-hexakisphosphate (beta-propeller phytase 168PhyA, pH 7.0, 55°C) [Bacillus sp. (in: Bacteria)]; 640 mM-1 s-1 for myo-inositol-1,2,3,4,5,6-hexakisphosphate (phytase domain Phy-DI fused to beta-propeller phytase 168PhyA, pH 7.0, 55°C) [Bacillus sp. (in: Bacteria)]
Specific activity: 1.82 µmol/min/mg (functional domain Phyd-DII, myo-inositol-1,2,3,4,5,6-hexakisphosphate as substrate, pH 7.0, 35°C) [Bacillus sp. (in: Bacteria)]; 4.43 µmol/min/mg (dual domain PhyH, myo-inositol-1,2,3,4,5,6-hexakisphosphate as substrate, pH 7.0, 35°C) [Bacillus sp. (in: Bacteria)]; 13.01 µmol/min/mg (beta-propeller phytase 168PhyA, myo-inositol-1,2,3,4,5,6-hexakisphosphate as substrate, pH 7.0, 55°C) [Bacillus sp. (in: Bacteria)]; 14.87 µmol/min/mg (incomplete domain Phyd-DI fused to beta-propeller phytase 168PhyA, myo-inositol-1,2,3,4,5,6-hexakisphosphate as substrate, pH 7.0, 55°C) [Bacillus sp. (in: Bacteria)]; 21.61 µmol/min/mg (beta-propeller phytase PhyP, myo-inositol-1,2,3,4,5,6-hexakisphosphate as substrate, pH 7.0, 37°C) [Bacillus sp. (in: Bacteria)]; 29.82 µmol/min/mg (incomplete domain Phyd-DI fused to beta-propeller phytase PhyP, myo-inositol-1,2,3,4,5,6-hexakisphosphate as substrate, pH 7.0, 37°C) [Bacillus sp. (in: Bacteria)]
Function: evolution (dual-domain beta-propeller phytases have succeeded evolutionarily because they can increase the amount of available phosphate by interacting together) [Bacillus sp. (in: Bacteria)]; the tandemly repeated domains of a beta-propeller phytase act synergistically to increase catalytic efficiency. The intact domain is responsible for phytate hydrolysis. Enzyme domain PhyH-DI also hydrolyzes the phytate intermediate D-Ins(1,4,5,6)P4, and acts synergistically, causing a 1.2-2.5fold increase in phosphate release, with domain PhyH-DII, other beta-propeller phytases, PhyP and 168PhyA, and a histidine acid phosphatase. Fusion of PhyH-DI with PhyP or 168PhyA significantly enhanced their catalytic efficiencies [Bacillus sp. (in: Bacteria)]; physiological function (importance of enzyme domain PhyH-DI in phytate degradation) [Bacillus sp. (in: Bacteria)]
Subunits: the dual-domain beta-propeller phytase PhyH from Bacillus sp. HJB17 contains an incomplete N-terminal beta-propeller phytase domain, PhyH-DI, residues 41-318, and a typical beta-propeller phytase domain, PhyH-DII, residues 319-644, at the C-terminus. Modelling of the three-dimensional structures of domains PhyH-DI and PhyH-DII, PhyH-DI is predicted to have a five-blade propeller structure and PhyH-DII a six-blade beta-propeller containing five four-stranded sheets and one five-stranded sheet [Bacillus sp. (in: Bacteria)]
pH optimum: 7 [Bacillus sp. (in: Bacteria)]
pH range: 6-8 (purified recombinant enzyme domains PhyH and PhyH-DII) [Bacillus sp. (in: Bacteria)]
Temperature optimum: 35 °C (dual domain phytase PhyH and intact domain Phy-DII) [Bacillus sp. (in: Bacteria)]; 55 °C (domain Phy-DI fused to beta-propeller phytases PhyP and 168PhyA) [Bacillus sp. (in: Bacteria)]
Temperature range: 37 °C (purified recombinant enzyme domains PhyH and PhyH-DII) [Bacillus sp. (in: Bacteria)]
Thermal stability: 20-45 °C (purified recombinant enzyme domains PhyH and PhyH-DII, stable up to for 30 min) [Bacillus sp. (in: Bacteria)]; 60 °C (purified recombinant enzyme domains PhyH and PhyH-DII, about 80% of maximal activity remaining after 30 min in presence of 10 mM Ca2+, 50% at 1 mM Ca2+, and 20% without Ca2+) [Bacillus sp. (in: Bacteria)]
Cloning: expression of His-tagged enzyme domains PhyH, PhyH-DI, and PhyH-DII in Escherichia coli strain BL21 (DE3) [Bacillus sp. (in: Bacteria)]
Purification: recombinant His-tagged enzyme domains PhyH, PhyH-DI, and PhyH-DII from Escherichia coli strain BL21 (DE3) by nickel affinity chromatography [Bacillus sp. (in: Bacteria)]

Dai, F.; Qiu, L.; Xu, Y.; Cai, S.; Qiu, B.; Zhang, G. Differences in phytase activity and phytic acid content between cultivated and Tibetan annual wild barleys (2010), J. Agric. Food Chem., 58, 11821-11824.
Organisms: Hordeum vulgare
Natural substrates and products: phytate + H2O -> ?
Specific activity: phytase activity and phytic acid and total protein contents in grains of cultivated and tibetan wild barleys, overview
pH optimum: 5.5 (assay at)
Temperature optimum: 37 °C (assay at)

Ullah, A.H.; Sethumadhavan, K.; Mullaney, E.J. Vanadate inhibition of fungal PhyA and bacterial AppA2 histidine acid phosphatases (2011), J. Agric. Food Chem., 59, 1739-1743.
Organisms: Aspergillus niger, Escherichia coli
Natural substrates and products: phytate + H2O -> ? + phosphate [Aspergillus niger, Escherichia coli]
Inhibitors (-): metavanadate (50% inhibition at 0.0011 and pH 2.5, or at 0.0053 mM and pH 5.0) [Aspergillus niger]; metavanadate (50% inhibition at 0.00075 mM and pH 5.0 or at 0.00090 mM and pH 3.0) [Escherichia coli]; orthovanadate (50% inhibition at 0.0004 and pH 2.5, or at 0.040 mM and pH 5.0) [Aspergillus niger]; orthovanadate (50% inhibition at 0.0022 mM and pH 5.0 or at 0.000072 mM and pH 3.0) [Escherichia coli]
Ki: vanadate inhibition kinetics [Aspergillus niger, Escherichia coli]; 0.0002 mM for orthovanadate (pH 4.0, 55°C, 0.0005 mM orthovanadate) [Escherichia coli]; 0.004 mM for metavanadate (pH 4.0, 55°C, 0.010 mM metavanadate) [Escherichia coli]; 0.0056 mM for metavanadate (pH 2.5, 55°C, 0.015 mM metavanadate) [Aspergillus niger]; 0.0057 mM for orthovanadate (pH 2.5, 55°C, 0.010 mM orthovanadate) [Aspergillus niger]
KM: 0.087-0.324 mM for phytate (pH 2.5, 55°C) [Aspergillus niger]; 0.25-0.425 mM for phytate (pH 4.0, 55°C) [Escherichia coli]
kcat: 1260 s-1 for phytate (pH 2.5, 55°C) [Aspergillus niger]; 2348-4470 s-1 for phytate (pH 4.0, 55°C) [Escherichia coli]
kcat/KM: 0.0039 mM-1 s-1 for phytate (pH 2.5, 55°C) [Aspergillus niger]; 0.0093-0.01 mM-1 s-1 for phytate (pH 4.0, 55°C) [Escherichia coli]
Function: the enzyme can also act as a vanadate haloperoxidase, EC 1.11.1.10 [Aspergillus niger]
pH range: 2.5-5 [Aspergillus niger]
Temperature optimum: 55 °C (assay at) [Aspergillus niger, Escherichia coli]

Hong, S.; Chu, I.; Chung, K. Purification and biochemical characterization of thermostable phytase from newly isolated Bacillus subtilis CF92 (2011), J. Appl. Biol. Chem., 54, 89-94.
Organisms: Bacillus subtilis, Bacillus subtilis CF92
Natural substrates and products: myo-inositol-1,2,3,4,5,6-hexakisphosphate + H2O -> ? + phosphate [Bacillus subtilis, Bacillus subtilis CF92]
Substrates and products: the native enzyme is also active on ADP, ATP, alpha- and beta-glycerophosphate, 2-naphthyl phosphate, and 4-nitrophenyl phosphate. No activity with sodium tripolyphosphate, fructose-6-phosphate, diphosphate, AMP [Bacillus subtilis, Bacillus subtilis CF92]; myo-inositol-1,2,3,4,5,6-hexakisphosphate + H2O -> ? + phosphate (substrate Na-phytate) [Bacillus subtilis, Bacillus subtilis CF92]
Metals and ions: the enzyme is inhibited by metal ions Mn2+, Zn2+, Ca2+, Cu2+, Fe2+, Mg2+, and Co2+ [Bacillus subtilis]
Activators (+): EDTA [Bacillus subtilis]
Inhibitors (-): Ca2+ [Bacillus subtilis]; Co2+ [Bacillus subtilis]; Cu2+ [Bacillus subtilis]; Fe2+ [Bacillus subtilis]; Mg2+ [Bacillus subtilis]; Mn2+ [Bacillus subtilis]; Zn2+ [Bacillus subtilis]
KM: 0.42 mM for myo-inositol-1,2,3,4,5,6-hexakisphosphate (pH 7.0, 37°C) [Bacillus subtilis]
Specific activity: 79.3 µmol/min/mg (purified enzyme, pH 7.0, 37°C) [Bacillus subtilis]
Subunits: x * 46000, SDS-PAGE [Bacillus subtilis]
Molecular weight: 46000 Da (x * 46000, SDS-PAGE) [Bacillus subtilis]
pH optimum: 7 [Bacillus subtilis]
pH range: 4-10 (activity range, pH profile, overview) [Bacillus subtilis]
Temperature optimum: 60 °C [Bacillus subtilis]
pH stability: 4-8 (purified native enzyme, the activity remains fairly stable over pH range of pH 4.0 to pH 8.0, 83% of maxcimal activity remain after 6 h, pH profile, overview) [Bacillus subtilis]
Thermal stability: 80 °C (purified native enzyme, 40% of original activity remaining after 30 min) [Bacillus subtilis]
Purification: native enzyme 24fold by ethanol precipitation, anion exchange chromatography, and gel filtration [Bacillus subtilis]

Kaur, P.; Satyanarayana, T. Improvement in cell-bound phytase activity of Pichia anomala by permeabilization and applicability of permeabilized cells in soymilk dephytinization (2010), J. Appl. Microbiol., 108, 2041-2049.
Organisms: Wickerhamomyces anomalus
Substrates and products: the enzyme catalyzes the dephytinization of soymilk
Specific activity: activity during recycling of immobilized permeabilized cells, overview
Variants: entrapment of permeabilized cells in 3% w/v alginate resulting in a 10% loss of enzyme activity, corresponding to 90% immobilization yield. The immobilized cells can be successfully reused in four consecutive assays with sustained phytase activity, overview
pH optimum: 4 (assay at)
Temperature optimum: 60 °C (assay at)
Thermal stability: 60 °C (phytase from permeabilized cells, pH 4.0, half-life is 5 h); 75 °C (phytase from permeabilized cells, pH 4.0, half-life is 15 min)
Storage: 60°C, phytase from permeabilized cells, pH 4.0, 1 month, fully stable

Zhao, Q.; Liu, H.; Zhang, Y.; Zhang, Y. Engineering of protease-resistant phytase from Penicillium sp.: High thermal stability, low optimal temperature and pH (2010), J. Biosci. Bioeng., 110, 638-645.
Organisms: Penicillium sp.
Specific activity: 32.76 µmol/min/mg (wild-type enzyme, pH 5.5-6.0, 37°C); 133.3 µmol/min/mg (mutant T11A/G56E/L65F/Q144H/L151S, pH 5.5-6.0, 37°C); 136.6 µmol/min/mg (mutant T11A/H37Y/G56E/L65F/Q144H/L151S/N354D, pH 4.8, 37°C); 145.9 µmol/min/mg (mutant T11A/G56E/L65F/Q144H/L151S, pH 5.5-6.0, 50°C); 150.4 µmol/min/mg (mutant T11A/H37Y/G56E/L65F/Q144H/L151S/N354D, pH 4.8, 50°C)
Function: replacements of G56E, L65F, Q144H, and L151S improve the thermal stability of the protein by increasing new hydrogen bonds among the adjacent secondary structures
Variants: L151S (the mutation enhances the activity in the range of 37-70°C and pH 2.5-7.0 by facilitating the interaction between the substrate and the catalytic centre); replacements of G56E, L65F, Q144H, and L151S improved the thermal stability of the protein by increasing new hydrogen bonds among the adjacent secondary structures; N354D (the substitution influences the pH profile by weakening the bondage with the side chain of D353, which causes a pKa shift of the catalytic centre); T11A/G56E/L65F/Q144H/L151S (mutagenesis by Mn2+-dITP random mutation method, the mutant shows improved thermal stability and optimal temperature and pH compared to the wild-type enzyme, the mutant shows high resistance to pepsin); T11A/H37Y/G56E/L65F/Q144H/L151S/N354D (mutagenesis by Mn2+-dITP random mutation method, the mutant shows improved thermal stability and optimal temperature and pH compared to the wild-type enzyme, the mutant shows high resistance to pepsin)
pH optimum: 4.8 (mutant T11A/H37Y/G56E/L65F/Q144H/L151S/N354D); 5.5-6 (wild-type enzyme and mutant T11A/G56E/L65F/Q144H/L151S)
pH range: 3.5-9 (pH profiles of wild-type and mutant enzymes, no activity of mutant enzymes above pH 7.5, overview)
Temperature optimum: 37-55 °C (broad optimum, mutant T11A/G56E/L65F/Q144H/L151S); 37-50 °C (broad optimum, mutant T11A/H37Y/G56E/L65F/Q144H/L151S/N354D)
Temperature range: 37-60 °C (temperature profiles of wild-type and mutant enzymes, overview)
pH stability: 3.5-9 (pH profiles of wild-type and mutant enzymes, no activity of mutant enzymes above pH 7.5, overview)
Thermal stability: 37-60 °C (temperature profiles of wild-type and mutant enzymes, overview); 100 °C (5 min, mutant T11A/G56E/L65F/Q144H/L151S retains 72,81% of initial activity, and mutant T11A/H37Y/G56E/L65F/Q144H/L151S/N354D retains 92.43% of initial activity)
Cloning: gene phyA, protease-resistance phytase gene, DNA and amino acid sequence determination and analysis, expression of wild-type and mutant enzymes in Pichia pastoris strain GS115 with secretion to culture supernatant
Purification: secreted recombinant wild-type and mutant enzymes from Pichia pastoris strain GS115 culture supernatant

Azeke, M.; Greiner, R.; Jany, K. Purification and characterization of two intracellular phytases from the tempeh fungus Rhizopus oligosporus (2011), J. Food Biochem., 35, 213-227.
Organisms: Rhizopus microsporus var. oligosporus
Natural substrates and products: myo-inositol-1,2,3,4,5,6-hexakisphosphate + H2O -> ? + phosphate
Substrates and products: the phytase isozymes exhibit a broad affinity for various phosphorylated compounds, i.e. 4-nitrophenyl phosphate 1-naphthyl phosphate, 2-naphthyl phosphate, AMP, ATP, GTP, fructose-1, 6-bisphosphate, fructose-6-phosphate, glucose-6-phosphate, and pyridoxal phosphate, substrate specificities, overview
Inhibitors (-): Ca2+; F-; Fe2+ (stronger inhibition at 10 mM of isozyme RO2 compared to isozyme RO1); Fe3+ (stronger inhibition at 10 mM of isozyme RO2 compared to isozyme RO1); Mg2+; molybdate (almost complete inhibition of isozymes RO1 and RO2 at 1-10 mM); no or poor inhibition of isozymes RO1 and RO2 by EDTA; Zn2+
KM: 0.13 mM for myo-inositol-1,2,3,4,5,6-hexakisphosphate (isozyme RO2, pH 4.5, 40°C); 1.6 mM for myo-inositol-1,2,3,4,5,6-hexakisphosphate (isozyme RO1, pH 4.5, 40°C)
Specific activity: 33 µmol/min/mg (purified isozyme RO2, pH 4.5, 40°C); 54 µmol/min/mg (purified isozyme RO1, pH 4.5, 40°C)
Localisation: intracellular
Source tissue: growth on rice flour suspension or on potato dextrose agar
Subunits: x * 45000, isozymes RO1 and RO2, SDS-PAGE
Molecular weight: 45000 Da (x * 45000, isozymes RO1 and RO2, SDS-PAGE)
pH optimum: 3 (optimum I for both isozymes RO1 and RO2); 4.5 (optimum II for isozyme RO1); 5 (optimum II for isozyme RO2)
pH range: 1-8 (pH profile, overview)
Temperature optimum: 55 °C (isozyme ROII); 60 °C (isozyme ROI)
Temperature range: 40-75 °C (activity profiles of isozymes RO1 and RO2, almost no activity at 75°C for both RO1 and RO2)
pH stability: 3-8 (isozyme RO1 is most stable at pH 4.0-4.5 with 102-103% retained activity after 10 days. Above pH 5.0, the stability of RO1 decreases significantly. RO2, on the other hand, is stable over the pH range pH 3.0-5.5 retaining between 72% and 95% activity after 10 days. Less than 20% activity is retained above pH 6.0)
Thermal stability: 40-100 °C (thermal inactivation profile of the purified enzyme, 20-25% of maximal activity at 75°C, below 20% of maximal activity remaining at 80°C, inactivation at 100°C, overview)
Purification: two native isozymes RO1 and RO2, 75fold and 46fold, respectively, by acetone fractionation, cation exchange chromatography, gel filtration, and again cation exchange chromatography followed by anion exchange chromatography to homogeneity

Dionisio, G.; Brinch-Pedersen, H.; Welinder, K.G.; Jorgensen, M. Different site-specific N-glycan types in wheat (Triticum aestivum L.) PAP phytase (2011), Phytochemistry, 72, 1173-1179.
Organisms: Triticum aestivum
Function: physiological function (phytase activity in grain is essential to make phosphate available to cell metabolism, and in food and feed)
Post-translational modification: glycoprotein (seven N-linked glycosylation sites, three of these sites are dominated by variant forms of the XylMan3FucGlcNAc2, i.e. the HRP-type of glycan. Complex-type glycans with one or two additional GlcNAc occur, but in trace amounts only. At four sites, the glycan consisted of a single GlcNAc residue, mass spectrometric isozyme glycan analysis, overview); glycoprotein (seven N-linked glycosylation sites, three of these sites are dominated by variant forms of the XylMan3FucGlcNAc2, i.e. the HRP-type of glycan. Complex-type glycans with one or two additional GlcNAc occur, but in trace amounts only. At four sites, the glycan consists of a single GlcNAc residue, mass spectrometric isozyme glycan analysis, overview)

Tu, S.; Ma, L.; Rathinasabapathi, B. Characterization of phytase from three ferns with differing arsenic tolerance (2011), Plant Physiol. Biochem., 49, 146-150.
Organisms: Nephrolepis exaltata, Pteris ensiformis, Pteris vittata
Inhibitors (-): arsenate [Nephrolepis exaltata, Pteris ensiformis]; arsenate (the enzyme of Pteris vittata shows partial resistance to arsenate in contrast to enzymes from other ferns, e.g. Pteris ensiformis and Nephrolepis exaltata) [Pteris vittata]; no inhibition by arsenite [Nephrolepis exaltata, Pteris ensiformis, Pteris vittata]
pH optimum: 5 [Nephrolepis exaltata, Pteris vittata, Pteris ensiformis]
pH range: 3.5-6 (activity range, profile, overview) [Nephrolepis exaltata, Pteris vittata, Pteris ensiformis]
Temperature optimum: 40 °C [Nephrolepis exaltata, Pteris ensiformis]; 40-70 °C [Pteris vittata]
Thermal stability: 70 °C (partially purified enzyme, 240 min, no loss of activity) [Pteris vittata]
Purification: partial purification of native enzyme by ammonium sulfate fractionation [Nephrolepis exaltata, Pteris vittata, Pteris ensiformis]

Dionisio, G.; Madsen, C.; Holm, P.; Welinder, K.; Jorgensen, M.; Stoger, E.; Arcalis, E.; Brinch-Pedersen, H. Cloning and characterization of purple acid phosphatase phytases from wheat, barley, maize, and rice (2011), Plant Physiol., 156, 1087-1100.
Organisms: Hordeum vulgare, Triticum aestivum, Triticum aestivum Bob white SH 98 26, Zea mays
Natural substrates and products: myo-inositol-1,2,3,4,5,6-hexakisphosphate + H2O -> ? + phosphate [Triticum aestivum, Hordeum vulgare, Zea mays, Triticum aestivum Bob white SH 98 26]
Substrates and products: substrate specificity of recombinant isozymes, overview [Triticum aestivum, Hordeum vulgare, Triticum aestivum Bob white SH 98 26]; substrate specificity of the recombinant isozyme, overview [Zea mays]
Metals and ions: Fe2+ (activates isozyme b1 about 5fold at 10 mM) [Triticum aestivum]; Mn2+ (activates isozyme a1 12fold at 10 mM) [Triticum aestivum]
KM: substrate specificity and kinetics of recombinant isozymes, overview [Triticum aestivum, Hordeum vulgare, Zea mays]; 0.035 mM for myo-inositol-1,2,3,4,5,6-hexakisphosphate (recombinant isozyme a1, pH 5.0, 36°C) [Triticum aestivum]; 0.036 mM for myo-inositol-1,2,3,4,5,6-hexakisphosphate (recombinant isozyme a, pH 5.0, 36°C) [Hordeum vulgare]; 0.045 mM for myo-inositol-1,2,3,4,5,6-hexakisphosphate (recombinant isozyme b1, pH 5.0, 36°C) [Triticum aestivum]; 0.046 mM for myo-inositol-1,2,3,4,5,6-hexakisphosphate (recombinant isozyme b2, pH 5.0, 36°C) [Hordeum vulgare]; 0.048 mM for myo-inositol-1,2,3,4,5,6-hexakisphosphate (recombinant isozyme b, pH 5.0, 36°C) [Zea mays]
kcat: 248 s-1 for myo-inositol-1,2,3,4,5,6-hexakisphosphate (recombinant isozyme b, pH 5.0, 36°C) [Zea mays]; 253 s-1 for myo-inositol-1,2,3,4,5,6-hexakisphosphate (recombinant isozyme b2, pH 5.0, 36°C) [Hordeum vulgare]; 260 s-1 for myo-inositol-1,2,3,4,5,6-hexakisphosphate (recombinant isozyme a, pH 5.0, 36°C) [Hordeum vulgare]; 270 s-1 for myo-inositol-1,2,3,4,5,6-hexakisphosphate (recombinant isozyme b1, pH 5.0, 36°C) [Triticum aestivum]; 279 s-1 for myo-inositol-1,2,3,4,5,6-hexakisphosphate (recombinant isozyme a1, pH 5.0, 36°C) [Triticum aestivum]
kcat/KM: 517 mM-1 s-1 for myo-inositol-1,2,3,4,5,6-hexakisphosphate (recombinant isozyme b, pH 5.0, 36°C) [Zea mays]; 550 mM-1 s-1 for myo-inositol-1,2,3,4,5,6-hexakisphosphate (recombinant isozyme b2, pH 5.0, 36°C) [Hordeum vulgare]; 600 mM-1 s-1 for myo-inositol-1,2,3,4,5,6-hexakisphosphate (recombinant isozyme b1, pH 5.0, 36°C) [Triticum aestivum]; 722 mM-1 s-1 for myo-inositol-1,2,3,4,5,6-hexakisphosphate (recombinant isozyme a, pH 5.0, 36°C) [Hordeum vulgare]; 796 mM-1 s-1 for myo-inositol-1,2,3,4,5,6-hexakisphosphate (recombinant isozyme a1, pH 5.0, 36°C) [Triticum aestivum]
Source tissue: identification of wheat phytase in mature and germinating grains by tandem mass spectrometry analysis [Triticum aestivum]; seed [Zea mays]; seed (quantitative reverse transcription PCR enzyme expression analysis in developing grains) [Triticum aestivum, Hordeum vulgare]
Post-translational modification: glycoprotein (the monomeric enzyme is glycosylated to different degrees, the isozyme contains 7 N-glycosylation sites) [Zea mays]; glycoprotein (the monomeric enzyme is glycosylated to different degrees, the isozyme contains 8 N-glycosylation sites) [Hordeum vulgare]; glycoprotein (the monomeric enzyme is glycosylated to different degrees, the isozyme contains 9 N-glycosylation sites) [Triticum aestivum]
Subunits: monomer (1 * 66000, deglycosylated recombinant enzyme, SDS-PAGE) [Triticum aestivum, Hordeum vulgare, Zea mays]
Molecular weight: 66000 Da (1 * 66000, deglycosylated recombinant enzyme, SDS-PAGE) [Triticum aestivum, Hordeum vulgare, Zea mays]
pH optimum: 5 (assay at) [Triticum aestivum, Hordeum vulgare, Zea mays]
Temperature optimum: 36 °C (assay at) [Triticum aestivum, Hordeum vulgare, Zea mays]
Cloning: phylogenetic tree, functional enzyme expression in Pichia pastoris. The Pichia pastoris PHO1 phosphatase is repressed by 0.1 M phosphate buffer, and nontransformed or empty vector-transformed Pichia pastoris shows no detectable secretion or cell wall-associated phosphatase or phytase activity during 5 d of culture. Predicted endoplasmic reticulum signal peptides and potential C-terminal membrane retention signals are excised from the expression constructs, the recombinant enzyme is secreted to the culture medium [Triticum aestivum, Hordeum vulgare, Zea mays]
Purification: soluble screted recombinant enzyme from Pichia pastoris culture supernatant by gel filtration [Zea mays]; soluble screted recombinant isozyme from Pichia pastoris culture supernatant by gel filtration [Triticum aestivum, Hordeum vulgare]

Enzyme: EC 3.1.3.8: 3-phytase.
Tran 2011, Names used: alkaline phytase [Bacillus sp. (in: Bacteria)]
Boehm 2010, Protein: phyK (Q84CN9)
Boehm 2010, Names used: ASR1; HAP; histidine acid phosphatase; phytase ASR1 is a member of the histidine-acid-phosphatase family, that shares two conserved active-site motifs, RHGXRXP and HD, and hydrolyzes metal-free phytate with pH optima in the acidic range; PhyK
Li 2011, Protein: gene phyH [Bacillus sp. (in: Bacteria), Bacillus sp. (in: Bacteria) HJB17]
Li 2011, Names used: 168phyA [Bacillus sp. (in: Bacteria)]; beta-propeller phytase [Bacillus sp. (in: Bacteria)]; BPP [Bacillus sp. (in: Bacteria)]; dual-domain BPP [Bacillus sp. (in: Bacteria)]; PhyH [Bacillus sp. (in: Bacteria)]; PhyP [Bacillus sp. (in: Bacteria)]
Dai 2010, Protein: ssp. spontaneum, ssp. agriocrithum, and ssp. vulgare
Ullah 2011, Protein: gene phyA [Aspergillus niger]; appA2 (Q6RK08) (gene AppA2) [Escherichia coli]
Ullah 2011, Names used: AppA2 [Escherichia coli]; histidine acid phosphatase [Aspergillus niger, Escherichia coli]; PhyA [Aspergillus niger]
Hong 2011, Protein: KCCM 90097 [Bacillus subtilis, Bacillus subtilis CF92]
Kaur 2010, Protein: D3HIF3 (isolated from dried flower buds of Woodfordia fruticosa)
Zhao 2010, Protein: phyA (A2TEY6) (gene phyA; protease-resistance phytase gene phyA)
Zhao 2010, Names used: protease-resistant phytase
Azeke 2011, Protein: i.e. Rhizopus microsporus var. oligosporus, isozymes RO1 and RO2
Azeke 2011, Names used: acid phytase; RO1; RO2
Dionisio 2011a, Protein: PAPhy (C4PKK7), PAPhy (C4PKK8) (PAPhy (C4PKK7): isozyme a1; PAPhy (C4PKK8): isozyme a2)
Dionisio 2011a, Names used: PAPhy; purple acid phosphatase
Dionisio 2011b, Protein: PAPhy (C4PKL2), PAPhy (C4PKL4) (PAPhy (C4PKL2): isozyme a; Golden Promise, isozyme a; PAPhy (C4PKL4): isozyme b2; Golden Promise, isozyme b2) [Hordeum vulgare]; PAPhy (C4PKK7), PAPhy (C4PKK9) (PAPhy (C4PKK7): isozyme a1; isozyme a1; PAPhy (C4PKK9): isozyme b1; isozyme b1) [Triticum aestivum, Triticum aestivum Bob white SH 98 26]; PAPhy (C4PKL6) (isozyme b; isozyme b) [Zea mays]
Dionisio 2011b, Names used: PAP [Triticum aestivum, Hordeum vulgare, Zea mays]; PAP type I [Triticum aestivum, Hordeum vulgare, Zea mays]; PAPhys [Triticum aestivum, Hordeum vulgare, Zea mays]; purple acid phosphatase [Triticum aestivum, Hordeum vulgare, Zea mays]